Phosphatidylethanolamine biosynthesis in Vibrio campbellii (strain ATCC BAA-1116)

Class: Phospholipid metabolism

Sub-pathway: phosphatidylethanolamine from CDP-diacylglycerol
Step 2 of 2: Phosphatidylserine decarboxylase proenzyme, gene psd (VIBHAR_00114), UniProt A7MZ50, EC 4.1.1.65
  a 1,2-diacyl-sn-glycero-3-phospho-L-serine + H(+) = a 1,2-diacyl-sn-glycero-3-phosphoethanolamine + CO2 [RHEA:20828]
  Cofactors: pyruvate
  Location: Cell membrane; Peripheral membrane protein
  Evidence for the pathway: by sequence model
